Curated chemical-gene interactions, Comparative Toxicogenomics Database
Organism: Danio rerio

Interactions in context:
- SLCO1D1 protein results in increased transport of the compound analog (PMID 26055554)
- SLCO1F2 protein alternative form results in increased transport of the compound analog (PMID 26055554)

Compound: microcystin (MeSH C078588)
